Caption: In the healthy uninjured vasculature (left), vascular endothelial growth factor type 1 receptors (VEGFR1) are expressed exclusively on endothelial cell (EC) and not on smooth muscle cells (SMC). Aldosterone activation of SMC mineralocorticoid receptors (MR) in this setting modestly enhances placental growth factor (PlGF) transcription and local release that can act only on EC expressing VEGFR1. Thus in healthy vessels, aldosterone does not disrupt the quiescent SMC phenotype and vessels do not undergo adverse remodeling even when aldosterone levels are high. In the setting of vascular injury or disease (right), SMC-MR contributes to local upregulation of VEGFR1 expression on SMC and aldosterone activation of SMC-MR contributes to substantial PlGF expression and release. PlGF mediates aldosterone-enhanced SMC proliferation and vascular fibrosis after injury by binding to VEGFR1 receptors on SMC. This model provides insight into how aldosterone acts synergistically with endothelial injury to contribute to adverse vascular remodeling and how MR antagonists prevent adverse cardiovascular events in clinical trials.
Paper: Aldosterone promotes vascular remodeling by direct effects on smooth muscle cell mineralocorticoid receptors. Dafina Pruthi, et al. Arterioscler Thromb Vasc Biol. ;34(2):355-364. PMC3951242, F6
Pathway figure: Aldosterone promotes vascular remodeling by direct effects on smooth muscle cell mineralocorticoid receptors
